DISP2 (Homo sapiens): relations recorded in Comparative Toxicogenomics Database
Pathway Commons computed the links between genes from records about chemicals. Many just mean that two genes share a chemical or a treatment in the cited papers.

DISP2 has its expression controlled by TGFB1 [PMID 30165855].
DISP2 is affected by 17beta-estradiol [PMID 30165855]; FR900359 [PMID 37730182]; N(alpha)-methyl-L-tryptophan [PMID 31054353]; Resveratrol [PMID 23557933]; S-(1,2-dichlorovinyl)-L-cysteine [PMID 35811015]; benzo[a]pyrene [PMID 27901495]; bisphenol A [PMID 27685785]; cadmium dichloride [PMID 26472689]; copper(II) sulfate [PMID 19549813]; lipopolysaccharide [PMID 35811015]; silicon dioxide [PMID 25895662]; sodium arsenite [PMID 34032870]; triclosan [PMID 30510588]; tunicamycin [PMID 22378314]; valproic acid [PMID 28001369, 29154799].